Sialic acid catabolic pathway in the Gram-negative bacteria and the comparative transcriptome analysis in ZJ1208 and its derivedwzamutant, Δwza
Transcriptome analysis reveals a new virulence-associated trimeric autotransporter responsible for Glaesserella parasuis autoagglutination. Junxing Li, et al. Vet Res. 2024 Oct 7;55(NA). PMC11460128, F7

Schematic representation of the sialic acid catabolic pathway in the Gram-negative bacteria and the comparative transcriptome analysis in ZJ1208 and its derivedwzamutant, Δwza. The metabolic pathway of sialic acid is shown in the solid line box, and the DEGs associated with peptidoglycan biosynthesis are displayed in the dashed line box. Enzymes used in each reaction are shown along with the solid arrow, and the number in each bracket indicates the fold of gene expression change represented as log2FoldChange (Δwza/ZJ1208). Significantly up-regulated and down-regulated DEGs are highlighted as red and green solid arrows respectively. Dashed arrows indicate the downstream metabolism pathway. The chemical structures are drawn using KingDraw. NanA: N-acetylneuraminate lyase; NanK: N-acylmannosamine kinase; NanE: N-acylglucosamine-6-phosphate 2-epimerase; NagA: N-acetylglucosamine-6-phosphate deacetylase; NagB: glucosamine-6-phosphate deaminase; GlmM: phosphoglucosamine mutase. GlmU, a bifunctional UDP-N-acetylglucosamine pyrophosphorylase, has been shown to be bifunctional and also to possess the activity of UDP-N-acetylglucosamine diphosphorylase
